EC 3.6.3.1: phospholipid-translocating ATPase (BRENDA)
Reaction: ATP + H2O + phospholipid [side 1] = ADP + phosphate + phospholipid [side 2]
Class: Hydrolases > Acting on acid anhydrides > Acting on acid anhydrides to catalyse transmembrane movement of substances
Synonyms: ABCB1, ABCB4, ALA1, ALA10, ALA11, ALA12, ALA2, ALA3, ALA4, ALA5, ALA7, ALA8, ALA9, aminophospholipid ATPase, aminophospholipid flippase, aminophospholipid flippase 10, aminophospholipid flippase 11, aminophospholipid flippase 12, aminophospholipid translocase, aminophospholipid translocase VC, aminophospholipid-translocase, aminophosphoplipid translocase, APLT, ATP10A, ATP10B, ATP10D, ATP11A, ATP11B, ATP11C, ATP8A1, Atp8a2, ATP8B1, ATP8B2, ATP8B3, ATP8B4, ATP8B5, ATP9A, ATP9B, ATPase II, ATPVC, ATPVD, Cdc50p-Drs2p, Dnf1, Dnf1 |, Dnf1p, Dnf1p and Dnf2p, Dnf1p-Lem3p, Dnf2, Dnf2p, Dnf3, Dnf3p, Drs2, Drs2-dependent phosphatidylserine translocase, Drs2p, EC 3.6.3.13, energy-dependent lipid flippases, EpsE, erythroid ATP-dependent aminophospholipid transporter, flippase, flippases, HUSSY-20, LdMT, LdRos3, lipid flippase, MDR3 P-glycoprotein, Mg2+-ATPase, Mg2+-ATPase A, miltefosine transporter, More, MsbA, multidrug resistance 3 P-glycoprotein, Neo1, Neo1p, P-glycoprotein, P-gp, P4-ATPase, P4-type ATPase, phosphatidylserine flippase, phosphatidylserine translocase, phospholipid flippase, phospholipid translocase, phospholipid-translocase, phospholipid-transporting ATPase IB, PS flippase, PS translocase, TAT-2, TAT-3, TAT-4, TAT-5, TAT-6, transbilayer amphipath transporter, type II secretion ATPase, type IV P-type ATPase